Class: enzyme

Ligands:
- Approved drug: bempedoic acid (inhibitor, inhibition; pKi 5.7; human; PMID 37428122)
- BMS-303141 (inhibitor, inhibition; pIC50 6.9; human; PMID 17383874)
- NDI-091143 (inhibitor, inhibition; pKd 8.1; human; PMID 30944472)
- NDI-091143 (inhibitor, inhibition; pIC50 8.7; human; PMID 30944472)

Target: ATP citrate lyase
Family: Citrate metabolism
Genes: human ACLY; mouse Acly; rat Acly